MNXR203123: reaction in the MetaNetX namespace

Reaction: nitrite + 2-nitroglycerol + NADP(+) = 1,2-dinitroglycerol + NADPH
Mass and charge balanced.
Compounds:
- nitrite (MNXM107; chebi:16301), NO2, charge -1, SMILES O=N[O-]
- 2-nitroglycerol (MNXM35316; chebi:19720), C3H7NO5, charge 0, SMILES O=[N+]([O-])OC(CO)CO
- NADP(+) (MNXM5; chebi:58349), C21H25N7O17P3, charge -3, SMILES NC(=O)C1=CC=C[N+]([C@@H]2O[C@H](COP(=O)([O-])OP(=O)([O-])OC[C@H]3O[C@@H](N4C=NC5=C4N=CN=C5N)[C@H](OP(=O)([O-])[O-])[C@@H]3O)[C@@H](O)[C@H]2O)=C1
- 1,2-dinitroglycerol (MNXM731730; metacycM:CPD-144), C3H6N2O7, charge 0, SMILES O=[N+]([O-])OC[C@H](CO)O[N+](=O)[O-]
- NADPH (MNXM738702; chebi:57783), C21H26N7O17P3, charge -4, SMILES NC(=O)C1=CN([C@@H]2O[C@H](COP(=O)([O-])OP(=O)([O-])OC[C@H]3O[C@@H](N4C=NC5=C4N=CN=C5N)[C@H](OP(=O)([O-])[O-])[C@@H]3O)[C@@H](O)[C@H]2O)C=CC1

The same reaction in each source database:
- Rhea 80139: 1,2-dinitroglycerol + NADPH = 2-nitroglycerol + nitrite + NADP(+)
